Organism: Homo sapiens
Source: HPA secretome, mainclass

Members (231):
ADAMTS1, ADAMTS10, ADAMTS12, ADAMTS14, ADAMTS15, ADAMTS16, ADAMTS17, ADAMTS18, ADAMTS19, ADAMTS2, ADAMTS20, ADAMTS3, ADAMTS4, ADAMTS5, ADAMTS6, ADAMTS7, ADAMTS8, ADAMTS9, ADAMTSL4, AGRN, ASPN, BGN, BMP1, BMPER, CCBE1, CCDC80, CCN1, CCN4, CCN5, CCN6, CHAD, CHADL, CHRDL2, CILP, CILP2, CNMD, COCH, COL10A1, COL11A1, COL11A2, COL12A1, COL14A1, COL15A1, COL16A1, COL17A1, COL18A1, COL19A1, COL1A1, COL1A2, COL20A1
COL21A1, COL22A1, COL24A1, COL26A1, COL27A1, COL28A1, COL2A1, COL3A1, COL4A1, COL4A2, COL4A3, COL4A4, COL4A5, COL4A6, COL5A1, COL5A2, COL5A3, COL6A1, COL6A2, COL6A3, COL6A6, COL7A1, COL8A1, COL8A2, COL9A1, COL9A2, COL9A3, COMP, CPA6, CPZ, CRTAC1, DCN, DMP1, DPT, ECM1, ECM2, EFEMP1, EFEMP2, EGFL6, EGFL7, ELN, EMILIN1, EMILIN2, EMILIN3, ENAM, EPYC, FBLN1, FBLN2, FBLN5, FBLN7
FBN2, FBN3, FMOD, FNDC1, FREM1, FREM3, GLDN, HAPLN1, HAPLN3, HMCN1, HMCN2, HPSE, HPSE2, HSPG2, KAZALD1, KERA, LAD1, LAMA1, LAMA2, LAMA3, LAMA4, LAMA5, LAMB1, LAMB2, LAMB3, LAMB4, LAMC1, LAMC2, LAMC3, LOX, LOXL1, LOXL2, LOXL3, LOXL4, LTBP1, LTBP2, LTBP4, LUM, MATN1, MATN2, MATN3, MATN4, MEPE, MFAP2, MFAP4, MFAP5, MMP1, MMP10, MMP11, MMP12
MMP13, MMP16, MMP17, MMP19, MMP2, MMP20, MMP21, MMP24, MMP26, MMP28, MMP3, MMP7, MMP8, MMRN1, MMRN2, MUC20, MYOC, NDP, NID1, NID2, NPNT, NTN1, NTN4, OLFML3, PCOLCE, PCOLCE2, PCSK6, PODN, POSTN, PRELP, PRG4, PXDN, QSOX1, RELN, RPTN, SBSPON, SMOC1, SMOC2, SOST, SOSTDC1, SPOCK3, TFPI2, THBS1, THBS2, THBS3, THBS4, TIMP2, TIMP3, TIMP4, TINAG
TINAGL1, TLL1, TNC, TNN, TNXB, UCMA, VIT, VWA1, VWA2, VWC2, WFDC1, WIF1, WNT1, WNT10A, WNT10B, WNT11, WNT16, WNT2, WNT2B, WNT3, WNT3A, WNT4, WNT5A, WNT5B, WNT6, WNT7A, WNT7B, WNT8A, WNT8B, WNT9A, WNT9B

Category: Locally secreted to extracellular matrix